Category: Olfactory receptors, family 7
Organism: Homo sapiens
Source: HGNC, mainclass

Members (12):
OR7A10, OR7A17, OR7A2P, OR7A5, OR7C1, OR7C2, OR7D2, OR7D4, OR7E24, OR7G1, OR7G2, OR7G3